MNXR197713: 4-imidazolone-5-propanoate amidohydrolase

Reaction: 3-(4-oxo-4,5-dihydro-1H-imidazol-5-yl)propanoic acid + H2O = H(+) + N-formimidoyl-L-glutamate
Mass and charge balanced.
Compounds:
- 3-(4-oxo-4,5-dihydro-1H-imidazol-5-yl)propanoic acid (MNXM1372141; chebi:27384), C6H8N2O3, charge 0, SMILES O=C(O)CCC1NC=NC1=O
- H2O (WATER; mnx:WATER), H2O, charge 0, SMILES [H]O[H]
- H(+) (MNXM1; mnx:PROTON), H, charge 1, SMILES [H+]
- N-formimidoyl-L-glutamate (MNXM496; chebi:58928), C6H9N2O4, charge -1, SMILES [NH2+]=CN[C@@H](CCC(=O)[O-])C(=O)[O-]
EC numbers: 3.5.2.7 (imidazolonepropionase)

The same reaction in each source database:
- KEGG R02288 (4-imidazolone-5-propanoate amidohydrolase): 4-Imidazolone-5-propanoate + H2O <=> N-Formimino-L-glutamate
- MetaCyc IMIDAZOLONEPROPIONASE-RXN: 4-imidazolone-5-propanoate + H2O => N-formimino-L-glutamate
- ModelSEED rxn01642 (4-imidazolone-5-propanoate amidohydrolase; 3-(5-oxo-4,5-dihydro-3H-imidazol-4-yl)propanoate amidohydrolase; 4(5)-imidazolone-5(4)-propionic acid hydrolase; R02288; imidazolone propionic acid hydrolase; imidazolonepropionase): H2O + 4-Imidazolone-5-propanoate = N-Formimino-L-glutamate
